Reaction: PMF (MNXM01) [side 1] + citrate (MNXM1107752) [side 2] = PMF (MNXM01) [side 2] + citrate (MNXM1107752) [side 1]
Mass and charge balanced. Transport between compartments.
Compounds:
- PMF (MNXM01; mnx:PMF), H, charge 1, SMILES [H+]
- citrate (MNXM1107752; chebi:16947), C6H5O7, charge -3, SMILES O=C([O-])CC(O)(CC(=O)[O-])C(=O)[O-]

The same reaction in each source database:
- BiGG: H+ [cytosol] + Citrate [extracellular] = Citrate [cytosol] + H+ [extracellular]
- BiGG: H+ [cytosol] + Citrate [periplasm] = Citrate [cytosol] + H+ [periplasm]

Names: Citrate transport out via proton antiport; Citrate transport out via proton antiport (periplasm)

Source identifiers: BiGG CITt3, BiGG CITt3pp
MetaNetX MNXR96747
